Reaction: hn + ergosterol = vitamin D2
Not balanced or not checked.
Compounds:
- hn (MNXM162292; keggC:C00205)
- ergosterol (MNXM741449; chebi:16933), C28H44O, charge 0, SMILES CC(C)[C@@H](C)/C=C/[C@@H](C)[C@H]1CC[C@H]2C3=CC=C4C[C@@H](O)CC[C@]4(C)[C@H]3CC[C@]12C
- vitamin D2 (MNXM730751; chebi:28934), C28H44O, charge 0, SMILES C=C1CC[C@H](O)C/C1=C/C=C1\CCC[C@]2(C)[C@@H]([C@H](C)/C=C/[C@H](C)C(C)C)CC[C@@H]12

The same reaction in each source database:
- KEGG: Ergosterol + hn <=> Vitamin D2
- ModelSEED: Ergosterol + hn = Vitamin D2

Names: R03677

Source identifiers: KEGG R03677, ModelSEED rxn11990
MetaNetX MNXR108332
